Organism: Homo sapiens
Source: PhosphoSitePlus regulatory sites

Modified sites with a known effect (1):
- T369 phosphorylation: RGRKRKItLSSQSAS | function: molecular association, regulation; acetylation | process: transcription, inhibited | protein binding: PML (disrupted) | note: decreases acetylation | PMID 23431171

Protein: KAT6A (lysine acetyltransferase 6A)
Protein type: ACETYLTRANSFERASE; Acetyltransferase; EC 2.3.1.48; Nucleolus; Oncoprotein
UniProt: Q92794
